References for The 4 TMS Amastin (Amastin) Family (TC 1.H.3)

Azizi, H., K. Hassani, Y. Taslimi, H.S. Najafabadi, B. Papadopoulou, and S. Rafati. (2009). Searching for virulence factors in the non-pathogenic parasite to humans Leishmania tarentolae. Parasitology 136: 723-735.
Bolhassani, A., E. Gholami, F. Zahedifard, N. Moradin, P. Parsi, F. Doustdari, N. Seyed, B. Papadopoulou, and S. Rafati. (2011). Leishmania major: Protective capacity of DNA vaccine using amastin fused to HSV-1 VP22 and EGFP in BALB/c mice model. Exp Parasitol 128: 9-17.
Jackson, A.P. (2010). The evolution of amastin surface glycoproteins in trypanosomatid parasites. Mol Biol Evol 27: 33-45.
Slathia, P.S. and P. Sharma. (2018). Conserved epitopes in variants of amastin protein of Trypanosoma cruzi for vaccine design: A bioinformatics approach. Microb. Pathog. 125: 423-430.
Zhu, J., Z.W. Jia, C.Y. Xia, and X.D. Gao. (2020). The Sur7/PalI family transmembrane protein Tos7 (Yol019w) plays a role in secretion in budding yeast. Fungal Genet Biol 144: 103467.